Candidate Homo sapiens genes, from OCR of the figure and alias matching: ROCK1, ARHGEF1, RHOA, HSPB1, ROCK2, C3

Caption: A recently described signaling pathway links activated MK2 to RhoA through intermediates hsp27 and p115RhoGEF (63). Hsp27 phosphorylation by MK2 is an important ‘switch’ that allows local recruitment of p115RhoGEF to a signaling complex, promoting RhoA activity. We hypothesize that KapB mediated activation of this pathway contributes to several downstream effects of active RhoA.To address the importance of individual proteins within this signaling pathway in the mechanism of KapB-mediated RhoA activation, PB dispersion and actin cytoskeletal rearrangements, we undertook several approaches to eliminate expression or activity of candidate proteins. These included the co-expression of dominant negative (DN) versions of RhoA and hsp27, co-expression of shRNAs designed to reduce expression of p115RhoGEF and MK2 using RNA interference, and chemical inhibitors that were specific for RhoA (C3) and its downstream effector kinase ROCK (Y-27632).
Paper: Viral Activation of MK2-hsp27-p115RhoGEF-RhoA Signaling Axis Causes Cytoskeletal Rearrangements, P-body Disruption and ARE-mRNA Stabilization. Jennifer A. Corcoran, et al. PLoS Pathog. 2015 Jan;11(1):e1004597. PMC4287613, F3
Pathway figure: Viral Activation of MK2-hsp27-p115RhoGEF-RhoA Signaling Axis Causes Cytoskeletal Rearrangements, P-body Disruption and ARE-mRNA Stabilization
